Source: MetaCyc pathway diagram

Processes:
1. O2 + 4-nitrophenol + NAD(P)H + H+ => 1,4-benzoquinone + H2O + NAD(P)+ + nitrite
   catalysed by: PnpA
2. H+ + 1,4-benzoquinone + NADPH => NADP+ + hydroquinone
   catalysed by: PnpB
3. hydroquinone + O2 => (2Z,4E)-4-hydroxy-6-oxohexa-2,4-dienoate + H+
   catalysed by: hydroquinone 1,2-dioxygenase (hydroquinone dioxygenase small subunit, HapD) (needs or is activated by Fe2+) (inhibited by o-phenanthroline, 2,2'-dipyridyl, hydrogen peroxide, 4-hydroxybenzoate); hydroquinone 1,2-dioxygenase (PdcE, PdcD); LinE; hydroquinone dioxygenase (PnpC2, PnpC1)
4. NAD+ + H2O + (2Z,4E)-4-hydroxy-6-oxohexa-2,4-dienoate => 2-maleylacetate + NADH + 2 H+
   catalysed by: PdcG; PnpD
5. 2-maleylacetate + H+ + NAD(P)H => 3-oxoadipate + NAD(P)+
   catalysed by: ClcE; PcpE; maleylacetate reductase; PnpE; TcbF; maleylacetate reductase 1; LinF; TcpD; MacA; TftE

Pathway name: 4-nitrophenol degradation I

Identifier: PWY-5487
